Organism: Homo sapiens
Source: DisGeNet, disease

Members (12):
- AKT1, ALAD, BAP1, CST3, CSTB, CTSL, HES1, MLLT10, NF2, PGR, PTEN, SMO

Category: Hemangioblastic Meningioma